clazosentan
Homo sapiens, Comparative Toxicogenomics Database, MeSH C109641

Interactions in context:
- clazosentan binds to and results in decreased activity of EDNRA protein (PMID 16219361)
